E3 ubiquitin-protein ligase TRAF7
KEGG ortholog K10646
Symbol: TRAF7, RFWD1
EC: 2.3.2.27

## Diseases
- Meningioma (H01556)
- Neurodevelopmental disorder with defects of ubiquitin-proteasome system (H02715)

## Functional classification
- KEGG Orthology (KO) > Brite Hierarchies > Protein families: genetic information processing > Ubiquitin system
- Enzymes > 2. Transferases > 2.3  Acyltransferases > 2.3.2  Aminoacyltransferases > 2.3.2.27  RING-type E3 ubiquitin transferase
- Ubiquitin system > Ubiquitin ligases (E3) > Single Ring-finger type E3 > TRAF proteins

## Genes in model organisms
- Homo sapiens (human): TRAF7
- Mus musculus (house mouse): Traf7
- Rattus norvegicus (rat): Traf7
- Danio rerio (zebrafish): traf7

## References
- Morita Y et al. TRAF7 sequesters c-Myb to the cytoplasm by stimulating its sumoylation. Mol Biol Cell 16:5433-44 (2005) doi:10.1091/mbc.E05-08-0731
- Xu LG et al. TRAF7 potentiates MEKK3-induced AP1 and CHOP activation and induces apoptosis. J Biol Chem 279:17278-82 (2004) doi:10.1074/jbc.C400063200
